MNXR196317: reaction in the MetaNetX namespace

Reaction: 2-Oxoglutaryl-CoA = 5 H(+) + 5-hydroxy-2-furoyl-CoA + H2O
Mass and charge balanced.
EC numbers: 3.1.1.-

The same reaction in each source database:
- KEGG R10211: S-(5-Hydroxy-2-furoyl)-CoA + H2O <=> 2-Oxoglutaryl-CoA
- MetaCyc RXN-15042: S-(5-hydroxy-2-furoyl)-CoA + H2O => 2-oxoglutaryl-CoA + H+
